Reaction: 2-furoyl-CoA + Acceptor + H2O = a reduced two electron carrier + 5-hydroxy-2-furoyl-CoA
Not balanced or not checked.
Compounds:
- 2-furoyl-CoA (MNXM2321; chebi:57333), C26H34N7O18P3S, charge -4, SMILES CC(C)(COP(=O)([O-])OP(=O)([O-])OC[C@H]1O[C@@H](N2C=NC3=C2N=CN=C3N)[C@H](O)[C@@H]1OP(=O)([O-])[O-])[C@@H](O)C(=O)NCCC(=O)NCCSC(=O)C1=CC=CO1
- Acceptor (MNXM8975; keggC:C00028)
- H2O (WATER; mnx:WATER), H2O, charge 0, SMILES [H]O[H]
- a reduced two electron carrier (MNXM36; metacycM:Donor-H2), H4*, charge 0, SMILES [H][*]([H])([H])[H]
- 5-hydroxy-2-furoyl-CoA (MNXM727180; chebi:57365), C26H33N7O19P3S, charge -5, SMILES CC(C)(COP(=O)([O-])OP(=O)([O-])OC[C@H]1O[C@@H](N2C=NC3=C2N=CN=C3N)[C@H](O)[C@@H]1OP(=O)([O-])[O-])[C@@H](O)C(=O)NCCC(=O)NCCSC(=O)C1=CC=C([O-])O1

The same reaction in each source database:
- MetaCyc: 2-furoyl-CoA + an oxidized electron carrier + H2O => S-(5-hydroxy-2-furoyl)-CoA + a reduced two electron carrier
- ModelSEED: H2O + 2-Furoyl-CoA + Acceptor = H+ + S-(5-Hydroxy-2-furoyl)-CoA + Donor-H2

Names: 2-furoyl-CoA dehydrogenase; 2-FUROYL-COA-DEHYDROGENASE-RXN.c; 2-furoyl coenzyme A dehydrogenase; 2-furoyl coenzyme A hydroxylase; 2-furoyl-CoA:(acceptor) 5-oxidoreductase (hydroxylating); 2-furoyl-CoA:acceptor 5-oxidoreductase (hydroxylating); furoyl-CoA hydroxylase
EC numbers: 1.3.99.8 (2-furoyl-CoA dehydrogenase)
Source identifiers: MetaCyc 2-FUROYL-COA-DEHYDROGENASE-RXN, ModelSEED rxn17386
MetaNetX MNXR115022
